Pathway: protoporphyrin-IX biosynthesis
Organism: Bacillus anthracis (strain CDC 684 / NRRL 3495)

Class: Porphyrin-containing compound metabolism

Sub-pathway: 5-aminolevulinate from L-glutamyl-tRNA(Glu)
Step 1 of 2: Glutamyl-tRNA reductase, gene hemA (BAMEG_4733), UniProt C3L6Z7, EC 1.2.1.70
  (S)-4-amino-5-oxopentanoate + tRNA(Glu) + NADP(+) = L-glutamyl-tRNA(Glu) + NADPH + H(+) [RHEA:12344]
  Function: Catalyzes the NADPH-dependent reduction of glutamyl-tRNA(Glu) to glutamate 1-semialdehyde (GSA).
  Evidence for the pathway: by sequence model
Step 2 of 2: Glutamate-1-semialdehyde 2,1-aminomutase 1, gene hemL1 (BAMEG_4074), UniProt C3LHA0, EC 5.4.3.8
  (S)-4-amino-5-oxopentanoate = 5-aminolevulinate [RHEA:14265]
  Cofactors: pyridoxal 5'-phosphate
  Location: Cytoplasm
  Evidence for the pathway: by sequence model
Step 2 of 2: Glutamate-1-semialdehyde 2,1-aminomutase 2, gene hemL2 (BAMEG_4728), UniProt C3L6Z2, EC 5.4.3.8
  (S)-4-amino-5-oxopentanoate = 5-aminolevulinate [RHEA:14265]
  Cofactors: pyridoxal 5'-phosphate
  Location: Cytoplasm
  Evidence for the pathway: by sequence model

Sub-pathway: coproporphyrinogen-III from 5-aminolevulinate
Step 2 of 4: Porphobilinogen deaminase, gene hemC (BAMEG_4731), UniProt C3L6Z5, EC 2.5.1.61
  4 porphobilinogen + H2O = hydroxymethylbilane + 4 NH4(+) [RHEA:13185]
  Cofactors: dipyrromethane
  Function: Tetrapolymerization of the monopyrrole PBG into the hydroxymethylbilane pre-uroporphyrinogen in several discrete steps.
  Evidence for the pathway: by sequence model
